Kinetic measurements of one enzymatic reaction
Homo sapiens: palmitoyl-CoA hydrolase (EC 3.1.2.2), THEM4 (Q5T1C6). Source: The Akt C-terminal modulator protein is an acyl-CoA thioesterase of the Hotdog-Fold family (PMID 19453107).
  forward direction
  values for mutant delta39 C-terminal His6-tag, pH 7.5, 25.0 °C: Km(2-Hydroxybenzoyl-CoA) 4.2e-05 M, kcat(2-Hydroxybenzoyl-CoA) 0.34 s^-1, kcat/Km(2-Hydroxybenzoyl-CoA) 8200 M^-1 s^-1

Reaction: H2O + 2-Hydroxybenzoyl-CoA <-> Coenzyme A + Salicylate (SABIO-RK)